Organism: Homo sapiens
Assembly: Heterodimer

Components:
U2AF2 (Splicing factor U2AF 65 kDa subunit, UniProt P26368), 1 copy
U2AF1 (Splicing factor U2AF 35 kDa subunit, UniProt Q01081), 1 copy

Disease: A clonal hematopoietic disorder characterized by dysplasia and ineffective hematopoiesis in one or more of the hematopoietic cell lines. The dysplasia may be accompanied by an increase in myeloblasts, but the number is less than 20%, which, according to the WHO guidelines, is the requisite threshold for the diagnosis of acute myeloid leukemia. It may occur de novo or as a result of exposure to alkylating agents and/or radiotherapy.
PDB structures: 1jmt
Evidence: physical interaction evidence used in manual assertion (ECO:0000353)

Complex: U2 small nuclear ribonucleoprotein auxiliary factor complex
Complex Portal accession: CPX-1921
Also called: U2AF complex; U2AF35-U2AF65 complex

Ribonucleoprotein complex that recognizes an consensus AG-dinucleotide at the splice site junction and a preceding polypyrimidine tract and recruits the U2 small nuclear ribonucleoprotein particle (snRNP) of the spliceosome during the removal of intervening sequences (introns) separating protein-coding regions within pre-mRNAs. The 65-kDa subunit (U2AF2), contacts the polypyrimidine-tract, and the 35-kDa subunit (U2AF1), interacts with the AG dinucleotide at the 3' splice site.

Properties: The central domain of U2AF1 adopts an atypical RNA recognition motif (RRM) fold that interacts with a polyproline helix within U2AF2 via reciprocal 'tongue-in-groove' tryptophan residues. On binding to a U-rich splice site RNA U2AF2 switches from a closed to an open, side-by-side RRM motif conformation, with N-/C-terminal extensions of the RRM1/RRM2 domains forming alpha-helices that contact the RNA and the inter-RRM linker

Gene Ontology: U2AF complex (GO:0089701); spliceosomal complex (GO:0005681); pre-mRNA 3'-splice site binding (GO:0030628); mRNA splicing, via spliceosome (GO:0000398)